Pathway: protoporphyrin-IX biosynthesis
Organism: Xanthomonas euvesicatoria pv. vesicatoria (strain 85-10) (Xanthomonas campestris pv. vesicatoria)

Class: Porphyrin-containing compound metabolism

Sub-pathway: 5-aminolevulinate from L-glutamyl-tRNA(Glu)
Step 1 of 2: Glutamyl-tRNA reductase, gene hemA (XCV0976), UniProt Q3BX06, EC 1.2.1.70
  (S)-4-amino-5-oxopentanoate + tRNA(Glu) + NADP(+) = L-glutamyl-tRNA(Glu) + NADPH + H(+) [RHEA:12344]
  Evidence for the pathway: by sequence model
Step 2 of 2: Glutamate-1-semialdehyde 2,1-aminomutase, gene hemL (XCV3535), UniProt Q3BPP7, EC 5.4.3.8
  (S)-4-amino-5-oxopentanoate = 5-aminolevulinate [RHEA:14265]
  Cofactors: pyridoxal 5'-phosphate
  Location: Cytoplasm
  Evidence for the pathway: by sequence model

Sub-pathway: coproporphyrinogen-III from 5-aminolevulinate
Step 2 of 4: Porphobilinogen deaminase, gene hemC (XCV0679), UniProt Q3BXV3, EC 2.5.1.61
  4 porphobilinogen + H2O = hydroxymethylbilane + 4 NH4(+) [RHEA:13185]
  Cofactors: dipyrromethane
  Evidence for the pathway: by sequence model
Step 4 of 4: Uroporphyrinogen decarboxylase, gene hemE (XCV3163), UniProt Q3BQR9, EC 4.1.1.37
  uroporphyrinogen III + 4 H(+) = coproporphyrinogen III + 4 CO2 [RHEA:19865]
  Location: Cytoplasm
  Evidence for the pathway: by sequence model

Sub-pathway: protoporphyrinogen-IX from coproporphyrinogen-III (O2 route)
Step 1 of 1: Oxygen-dependent coproporphyrinogen-III oxidase, gene hemF (XCV4198), UniProt Q3BMT4, EC 1.3.3.3
  coproporphyrinogen III + O2 + 2 H(+) = protoporphyrinogen IX + 2 CO2 + 2 H2O [RHEA:18257]
  Cofactors: a divalent metal cation
  Location: Cytoplasm
  Evidence for the pathway: by sequence model
